Organism: Pseudomonas putida (strain ATCC 47054 / DSM 6125 / CFBP 8728 / NCIMB 11950 / KT2440)

Sub-pathway: dimethylallyl diphosphate from (2E)-4-hydroxy-3-methylbutenyl diphosphate
Step 1 of 1: 4-hydroxy-3-methylbut-2-enyl diphosphate reductase, gene ispH (PP_0606), UniProt Q88Q89, EC 1.17.7.4
  isopentenyl diphosphate + 2 oxidized [2Fe-2S]-[ferredoxin] + H2O = (2E)-4-hydroxy-3-methylbut-2-enyl diphosphate + 2 reduced [2Fe-2S]-[ferredoxin] + 2 H(+) [RHEA:24488]
  dimethylallyl diphosphate + 2 oxidized [2Fe-2S]-[ferredoxin] + H2O = (2E)-4-hydroxy-3-methylbut-2-enyl diphosphate + 2 reduced [2Fe-2S]-[ferredoxin] + 2 H(+) [RHEA:24825]
  Cofactors: [4Fe-4S] cluster
  Evidence for the pathway: by sequence model

Pathway: dimethylallyl diphosphate biosynthesis (isoprenoid biosynthesis) in Pseudomonas putida (strain ATCC 47054 / DSM 6125 / CFBP 8728 / NCIMB 11950 / KT2440).
